A biosynthetic gene cluster
Organism: Micromonospora sp. M42 (NCBI taxon 457406)
Biosynthetic class: NRPS, Type I (thioesterases MCBG_00142; release by macrolactonization); PKS, Type I
Locus: KK037233.1, positions 194525-233421
Annotation: completeness complete, quality questionable.

Genes, in cluster order
MCBG_00130 (EWM62997.1; 1356 aa, + strand): non-ribosomal peptide synthetase. role: scaffold biosynthesis; domain order CAL_domain - ACP - PKS_KS(Hybrid-KS)
MCBG_00131 (EWM62998.1; 1446 aa, + strand): mycocerosic acid synthase. role: scaffold biosynthesis; domain order PKS_AT - PKS_DH2 - PKS_ER - PKS_KR
MCBG_00132 (EWM62999.1; 64 aa, + strand): hypothetical protein. role: scaffold biosynthesis; domain order PKS_Docking_Cterm
MCBG_00133 (EWM63000.1; 1301 aa, + strand): non-ribosomal peptide synthetase. role: scaffold biosynthesis; domain order PKS_KS(Hybrid-KS) - PKS_AT
MCBG_00134 (EWM63001.1; 318 aa, + strand): polyketide synthase type I. role: scaffold biosynthesis; domain order PKS_KR - PKS_PP
MCBG_00135 (EWM63002.1; 1123 aa, + strand): non-ribosomal peptide synthetase. role: scaffold biosynthesis; domain order Condensation_LCL - AMP-binding - PCP
MCBG_00136 (EWM63003.1; 548 aa, + strand): polyketide synthase type I. role: scaffold biosynthesis; domain order PKS_KS(Hybrid-KS)
MCBG_00137 (EWM63004.1; 1344 aa, + strand): polyketide synthase type I. role: scaffold biosynthesis; domain order PKS_AT - PKS_DHt - PKS_KR - PKS_DH2 - PCP
MCBG_00138 (EWM63005.1; 1019 aa, + strand): linear gramicidin synthetase LgrC. role: scaffold biosynthesis; domain order Condensation_LCL - AMP-binding
MCBG_00139 (EWM63006.1; 740 aa, + strand): linear gramicidin synthetase LgrD. role: scaffold biosynthesis; domain order Condensation_LCL
MCBG_00140 (EWM63007.1; 892 aa, + strand): linear gramicidin synthetase LgrC. role: scaffold biosynthesis; domain order AMP-binding - PCP - Condensation_LCL
MCBG_00141 (EWM63008.1; 570 aa, + strand): pyoverdine ABC transporter permease/ATP-binding protein. role: transport
MCBG_00142 (EWM63009.1; 287 aa, + strand): gramicidin S biosynthesis protein GrsT. role: scaffold biosynthesis; domain order Thioesterase
MCBG_00143 (EWM63010.1; 955 aa, + strand): non-ribosomal peptide synthetase. predicted role: biosynthetic; domain order Condensation_DCL - AMP-binding
MCBG_00144 (EWM63011.1; 329 aa, + strand): clavaminate synthase. role: precursor biosynthesis; domain order TauD

Assembly line
Module 0 on MCBG_00130 (PKS trans at starter): ligase - ACP
Module 1 on MCBG_00130 (PKS trans at): ketosynthase
Module 2 on MCBG_00133 (PKS modular): ketosynthase - acyltransferase
Module 3 on MCBG_00135 (NRPS type1): condensation (LCL) - adenylation selecting serine [Feeding study]
Module 4 on MCBG_00136 (PKS trans at): ketosynthase
Module 5 on MCBG_00138 (NRPS type1): condensation (LCL) - adenylation selecting glycine [Structure-based inference]
Module 6 on MCBG_00140 (NRPS type1): adenylation selecting 3S-hydroxyasparagine [Structure-based inference]

References: PMID 26637117, PMID 28221346

This cluster makes rakicidin A, rakicidin B (MIBiG BGC0001328).

Compounds
rakicidin A: C32H54N4O7, 606.3993 Da; SMILES CN(CC(N[C@@H]([C@@H](C(N)=O)O)C(OC([C@H](C)CCCCCCCCCCCC(C)C)[C@H](C)C(N1)=O)=O)=O)C(/C=C/C1=C)=O; bioactivity: cytotoxic, surfactant; structure evidence: NMR; Mass spectrometry; Total synthesis
rakicidin B: C33H56N4O7, 620.4149 Da; SMILES CN(CC(N[C@@H]([C@@H](C(N)=O)O)C(OC([C@H](C)CCCCCCCCCCCCC(C)C)[C@H](C)C(N1)=O)=O)=O)C(/C=C/C1=C)=O; bioactivity: cytotoxic; structure evidence: Mass spectrometry